A KEGG reference pathway (all organisms)

Interactions and regulation
* Key: -> activation, -| inhibition, => induced expression, =| repressed expression, --- binding, -+- dissociation, ..> indirect effect, -/- lost interaction, ... state change.
* IGH -> the complex of MS4A2 + FCER1A + FCER1G
* SHIP1 -| Phosphatidylinositol-3,4,5-trisphosphate
* Phosphatidylinositol-3,4,5-trisphosphate --- PLCG1/PLCG2
* PLCG1/PLCG2 -> D-myo-Inositol 1,4,5-trisphosphate
* LYN -> MS4A2; FCER1G; BTK; SYK (phosphorylation)
* LYN -| FYN
* BTK -> PLCG1/PLCG2 (phosphorylation)
* FYN -> GAB2 (phosphorylation)
* GAB2 -> PIK3CA_B_D/PIK3R1_2_3
* PIK3CA_B_D/PIK3R1_2_3 -> PDPK1; RAC1/RAC2/RAC3
* PDPK1 -> AKT
* RAC1/RAC2/RAC3 -> MAP2K4/MAP2K7; MAP2K3/MAP2K6
* MAP2K3/MAP2K6 -> P38
* MAP2K4/MAP2K7 -> JNK
* SYK -> PLCG1/PLCG2; PIK3CA_B_D/PIK3R1_2_3; LCP2; VAV; LAT (phosphorylation)
* SYK -> GAB2
* SYK --- FCER1G
* LCP2 -> PLCG1/PLCG2; VAV
* VAV -> RAC1/RAC2/RAC3
* LAT -> GRB2
* GRB2 -> SOS
* SOS -> HRAS/KRAS/NRAS
* HRAS/KRAS/NRAS -> RAF1
* RAF1 -> MAP2K1/MAP2K2
* MAP2K1/MAP2K2 -> ERK (phosphorylation)
* ERK -> PLA2G4
* PLA2G4 -> Arachidonate
* IGH -> the complex of FCER1G + MS4A2 + FCER1A

Orthologs on the map
* arachidonate 5-lipoxygenase (ALOX5, K00461) [EC 1.13.11.34]: human ALOX5
* phosphatidylinositol-4,5-bisphosphate 3-kinase catalytic subunit alpha/beta/delta (PIK3CA_B_D, K00922) [EC 2.7.1.153]: human PIK3CA, PIK3CB, PIK3CD, PIK3CG
* phosphatidylinositol phospholipase C, gamma-1 (PLCG1, K01116) [EC 3.1.4.11]: human PLCG1
* phosphoinositide-3-kinase regulatory subunit alpha/beta/delta (PIK3R1_2_3, K02649): human P3R3URF-PIK3R3, PIK3R5, PIK3R1, PIK3R2, PIK3R3
* classical protein kinase C alpha type (PRKCA, K02677) [EC 2.7.11.13]: human PRKCA, PRKCB, PRKCG; budding yeast PKC1
* GTPase HRas (HRAS, K02833): human HRAS
* phosphatidylinositol-3,4,5-trisphosphate 5-phosphatase 1 (SHIP1, INPP5D, K03084) [EC 3.1.3.86]: human INPP5D
* son of sevenless (SOS, K03099): human SOS1, SOS2; budding yeast CDC25
* tumor necrosis factor superfamily, member 2 (TNF, TNFA, K03156): human TNF
* growth factor receptor-bound protein 2 (GRB2, K04364): human GRB2
* RAF proto-oncogene serine/threonine-protein kinase (RAF1, K04366) [EC 2.7.11.1]: human RAF1
* mitogen-activated protein kinase kinase 1 (MAP2K1, MEK1, K04368) [EC 2.7.12.2]: human MAP2K1
* mitogen-activated protein kinase kinase 2 (MAP2K2, MEK2, K04369) [EC 2.7.12.2]: human MAP2K2
* mitogen-activated protein kinase 1/3 (ERK, MAPK1_3, K04371) [EC 2.7.11.24]: human MAPK1, MAPK3; budding yeast FUS3, KSS1
* Ras-related C3 botulinum toxin substrate 1 (RAC1, K04392): human RAC1
* mitogen-activated protein kinase kinase 4 (MAP2K4, MKK4, K04430) [EC 2.7.12.2]: human MAP2K4
* mitogen-activated protein kinase kinase 7 (MAP2K7, MKK7, K04431) [EC 2.7.12.2]: human MAP2K7
* mitogen-activated protein kinase kinase 3 (MAP2K3, MKK3, K04432) [EC 2.7.12.2]: human MAP2K3
* mitogen-activated protein kinase kinase 6 (MAP2K6, MKK6, K04433) [EC 2.7.12.2]: human MAP2K6
* mitogen-activated protein kinase 8/9/10 (c-Jun N-terminal kinase) (JNK, K04440) [EC 2.7.11.24]: human MAPK8, MAPK9, MAPK10
* p38 MAP kinase (P38, K04441) [EC 2.7.11.24]: human MAPK14, MAPK11, MAPK13, MAPK12; budding yeast HOG1
* RAC serine/threonine-protein kinase (AKT, K04456) [EC 2.7.11.1]: human AKT3, AKT1, AKT2
* interleukin 3 (IL3, K04736): human IL3
* granulocyte-macrophage colony-stimulating factor (CSF2, GMCSF, K05427): human CSF2
* interleukin 5 (IL5, K05428): human IL5
* interleukin 4 (IL4, K05430): human IL4
* interleukin 13 (IL13, K05435): human IL13
* tyrosine-protein kinase Fyn (FYN, K05703) [EC 2.7.10.2]: human FYN
* guanine nucleotide exchange factor VAV (VAV, K05730): human VAV3, VAV1, VAV2
* tyrosine-protein kinase Lyn (LYN, K05854) [EC 2.7.10.2]: human LYN
* spleen tyrosine kinase (SYK, K05855) [EC 2.7.10.2]: human SYK
* phosphatidylinositol phospholipase C, gamma-2 (PLCG2, K05859) [EC 3.1.4.11]: human PLCG2
* 3-phosphoinositide dependent protein kinase-1 (PDPK1, K06276) [EC 2.7.11.1]: human PDPK1; budding yeast PKH3, PKH1, PKH2
* immunoglobulin heavy chain (IGH, K06856): human IGH
* lymphocyte cytosolic protein 2 (LCP2, K07361): human LCP2
* linker for activation of T cells family member 1 (LAT, K07362): human LAT
* Bruton agammaglobulinemia tyrosine kinase (BTK, K07370) [EC 2.7.10.2]: human BTK
* GTPase KRas (KRAS, KRAS2, K07827): human KRAS; budding yeast RAS2, RAS1
* GTPase NRas (NRAS, K07828): human NRAS
* Ras-related C3 botulinum toxin substrate 2 (RAC2, K07860): human RAC2
* Ras-related C3 botulinum toxin substrate 3 (RAC3, K07861): human RAC3
* high affinity immunoglobulin epsilon receptor subunit gamma (FCER1G, K07983): human FCER1G
* high affinity immunoglobulin epsilon receptor subunit alpha (FCER1A, K08089): human FCER1A
* high affinity immunoglobulin epsilon receptor subunit beta (MS4A2, FCER1B, K08090): human MS4A2
* GRB2-associated-binding protein 2 (GAB2, K08091): human GAB2
* cytosolic phospholipase A2 (PLA2G4, CPLA2, K16342) [EC 3.1.1.4]: human PLA2G4B, PLA2G4E, PLA2G4F, PLA2G4D, PLA2G4A, PLA2G4C, JMJD7-PLA2G4B
* arachidonate 5-lipoxygenase-activating protein (ALOX5AP, FLAP, K20735): human ALOX5AP

Compounds
* Calcium cation (C00076)
* Diacylglycerol (C00165)
* Arachidonate (C00219)
* Heparin (C00374)
* Histamine (C00388)
* Prostaglandin D2 (C00696)
* D-myo-Inositol 1,4,5-trisphosphate (C01245)
* Leukotriene C4 (C02166)
* Leukotriene D4 (C05951)
* Leukotriene E4 (C05952)
* Phosphatidylinositol-3,4,5-trisphosphate (C05981)

The pathway described above: Fc epsilon RI signaling pathway
KEGG reference pathway map04664
Class: Organismal Systems > Immune system

Fc epsilon RI-mediated signaling pathways in mast cells are initiated by the interaction of antigen (Ag) with IgE bound to the extracellular domain of the alpha chain of Fc epsilon RI. The activation pathways are regulated both positively and negatively by the interactions of numerous signaling molecules. Mast cells that are thus activated release preformed granules which contain biogenic amines (especially histamines) and proteoglycans (especially heparin). The activation of phospholipase A2 causes the release of membrane lipids followed by development of lipid mediators such as leukotrienes (LTC4, LTD4 and LTE4) and prostaglandins (especially PDG2). There is also secretion of cytokines, the most important of which are TNF-alpha, IL-4 and IL-5. These mediators and cytokines contribute to inflammatory responses.

Related pathways
* Arachidonic acid metabolism (map00590)
* MAPK signaling pathway (map04010)
* Phosphatidylinositol signaling system (map04070)

Cross-references
* GO: 0045576

References
* Kawakami T and Galli SJ. Regulation of mast-cell and basophil function and survival by IgE. Nat Rev Immunol 2:773-86 (2002) doi:10.1038/nri914
* Siraganian RP. Mast cell signal transduction from the high-affinity IgE receptor. Curr Opin Immunol 15:639-46 (2003) doi:10.1016/j.coi.2003.09.010
* Janeway CA et al. Immunobiology 6th edition Garland Science Publishing (2005)
* Turner H and Kinet JP. Signalling through the high-affinity IgE receptor Fc epsilonRI. Nature 402:B24-30 (1999) doi:10.1038/35037021
* Gilfillan AM and Tkaczyk C. Integrated signalling pathways for mast-cell activation. Nat Rev Immunol 6:218-30 (2006) doi:10.1038/nri1782
* Nadler MJ et al. Signal transduction by the high-affinity immunoglobulin E receptor Fc epsilon RI: coupling form to function. Adv Immunol 76:325-55 (2000) doi:10.1016/S0065-2776(01)76022-1
* Gu H et al. Essential role for Gab2 in the allergic response. Nature 412:186-90 (2001) doi:10.1038/35084076
* Nadler MJ and Kinet JP. Uncovering new complexities in mast cell signaling. Nat Immunol 3:707-8 (2002) doi:10.1038/ni0802-707
* PubMed ids linked to this entry: 10586892, 11079101, 11449275, 12145654, 12360215, 14630197, 16470226
